From Cells to Environment: Exploring the Interplay between Factors Shaping Bone Health and Disease
From Cells to Environment: Exploring the Interplay between Factors Shaping Bone Health and Disease. Samradhi Singh, et al. Medicina (Kaunas). 2023 Sep;59(9):1546. PMC10532995, F1

This diagram illustrates the vital roles of RANKL/RANK, Jagged1/Notch1, and Wnt/β-catenin pathways in preserving bone health, maintaining bone homeostasis, and regulating bone mineral density (BMD). Although each pathway operates autonomously, they intricately interact to collectively oversee the multifaceted process of bone remodeling. By interconnecting, these pathways ensure the perpetual renewal and durability of bone tissue.
